Pyrethrin I (cpd04759) in ModelSEED biochemistry

formula C21H28O3, charge 0, mass 328.0; SMILES C=C/C=C\CC1=C(C)[C@@H](OC(=O)[C@@H]2[C@@H](C=C(C)C)C2(C)C)CC1=O; InChIKey ROVGZAWFACYCSP-VUMXUWRFSA-N

Synonyms: (1S)-2-methyl-4-oxo-3-[(2Z)-penta-2,4-dien-1-yl]cyclopent-2-en-1-yl (1R,3R)-2,2-dimethyl-3-(2-methylprop-1-en-1-yl)cyclopropanecarboxylate; chrysanthemum monocarboxylic acid pyrethrolone ester

KEGG C07594; MetaCyc CPD-13655; ChEBI 27815

Formed in:
- (S)-pyrethrolone + (1R,3R)-chrysanthemoyl CoA <=> CoA + Pyrethrin I (rxn41319)
Consumed in:
- H2O + Pyrethrin I => H+ + Chrysanthemic acid + (S)-pyrethrolone (rxn23098)